TGFBR3 expression

Organism: Homo sapiens
Source: Reactome R-HSA-9839394

Part of: Signaling by TGFBR3

This pathway describes the transcriptional and translational regulation of TGFBR3. Regulation of TGFBR3 expression includes different transcription factors (Sp1, MyoD and RAR) (Lopez-Casillas et al., 2003), epigenetic regulators such as HELLS (Hou et al., 2021) and KLP16 (Chen et al., 2022)), and translational regulation by miRNAs (Wang et al., 2019, Zhu et al., 2012).
Evidence (PubMed): 22660635, 12399463, 30467960, 35173481, 33280236

Steps in order:

Reaction 1: Binding of SP1 to TGFBR3 gene promoter
TGFBR3 promoter contains several GC box, Sp1 binding sequences with several possible transcription start sites. (Ji et al, 1999 and Lopez-Casillas et al, 2003). Sp1 region is conserved in the TGBFR3 promoter region in both humans and mice. (Hempel et al, 2008).
Inputs: SP1 + TGFBR3 gene
Outputs: SP1:TGFBR3 gene
Takes place in: nucleoplasm
Where:
  SP1:TGFBR3 gene = complex of SP1, TGFBR3 gene
Evidence (PubMed): 18299279, 10521429, 12399463
Followed by: step 4

Reaction 2: Binding of ATRA to TGFBR3 gene promoter
Retinoic acid enhances the expression of TGFBR3 (betaglycan) by regulating its transcription. TGFBR3 promoter has binding sites for RA receptor and same has been confirmed through luciferase assay conducted on C2C12 cells, a differentiating myoblast cellline (Lopez-Casillas et al, 2003). TGFBR3 expression is also found to increase in a dose dependent way in human nueroblastoma cells in response to retinoic acid (Cohen et ai, 1995).
Inputs: atRA:RARA:RXRA + TGFBR3 gene
Outputs: aTRA:TGFBR3 gene
Takes place in: nucleoplasm
Where:
  atRA:RARA:RXRA = complex of RARA:atRA, RXRA
  RARA:atRA = complex of RARA, atRA
  atRA = all-trans-retinoic acid
  aTRA:TGFBR3 gene = complex of atRA:RARA:RXRA, TGFBR3 gene
Evidence (PubMed): 7757990, 12399463
Followed by: step 4

Reaction 3: Binding of MyoD to TGFBR3 gene promoter
TGFBR3 (Betaglycan) promoters contain several DNA‑binding sites for MyoD and MEF2 proteins. Upon induction of muscle differentiation, these proteins bind to the regulatory regions and activate the transcription of skeletal muscle genes, such as creatine kinase (Lopez‑Casillas et al, 2003 and Ramírez‑Vidal et al, 2023).
Inputs: Myod:phospho-E heterodimers + TGFBR3 gene
Outputs: MyoD:TGFBR3 gene
Takes place in: nucleoplasm
Where:
  Myod:phospho-E heterodimers = complex of phospho-E proteins, MRFs
  phospho-E proteins = any of p-S139-TCF3, TCF4, TCF12
  p-S139-TCF3: with O-phospho-L-serine at 139
  MRFs = any of MYF5, MYOD1, MYOG, MYF6
  MyoD:TGFBR3 gene = complex of Myod:phospho-E heterodimers, TGFBR3 gene
Evidence (PubMed): 12399463, 37222488
Followed by: step 4

Reaction 4: TGFBR3 transcription
TGFBR3 is transcriptionally regulated by SP1, MyoD and its promoter contains RAR binding element (López‑Casillas., 2003, Cook et al, 2019). Using Transient Transfection, TGF‑β Affinity Labeling and Immunoprecipitation techniques, transcriptional regulation of TGFBR3 by these transcription factors has been confirmed in the C2C12 myoblast cell line (López‑Casillas., 2003). TGFBR3 transcription is also known to be negatively regulated by TGFbeta signaling through SMADs (Hempel et al.,2008), negatively regulated by MYCN through an HDAC1-mediated mechanism (Knelson et al.,2013) and also epigenetically through HELLS (Hou et al.,2021) and KLF16 (Chen et al.,2022).
Inputs: TGFBR3 gene
Outputs: TGFBR3 mRNA
Takes place in: nucleoplasm
Positive regulators: MyoD:TGFBR3 gene (active unit: MYOD1) | SP1:TGFBR3 gene (active unit: SP1) | aTRA:TGFBR3 gene (active unit: RARA)
Inhibited by: (2xp-2S-SMAD3):SMAD4:SP1:EP300 (active unit: p-2S-SMAD2:p-2S-SMAD3:SMAD4) | MYCN (active unit: HDAC1) | HELLS (active unit: HELLS) | KLF16 (active unit: KLF16)
Where:
  (2xp-2S-SMAD3):SMAD4:SP1:EP300 = complex of SP1, p-2S-SMAD3:p-2S-SMAD3:SMAD4, EP300
  p-2S-SMAD3:p-2S-SMAD3:SMAD4 = complex of SMAD4, 2 p-2S-SMAD3
  p-2S-SMAD3: with O-phospho-L-serine at 423, O-phospho-L-serine at 425
Evidence (PubMed): 24216509, 31409900, 18299279, 12399463, 35173481, 33280236
Followed by: step 5, step 7, step 8, step 6

Reaction 5: MIR27B microRNA binds 3'UTR of TGFBR3 mRNA
Dual luciferase assay indicates that miR‐27b‐3p significantly reduced the luciferase activity by binding to the site of 1525‐1531 of TGFBR3 3ʹ‐UTR suggesting that TGFBR3 is a target of miR‐27b‐3p (Yang et al, 2019)
Inputs: TGFBR3 mRNA [nucleoplasm] + miR-27b RISC [cytosol]
Outputs: miR-27b:TGFBR3 mRNA [cytosol]
Where:
  miR-27b RISC = any of miR-27b Endonucleolytic RISC, miR-27b Nonendonucleolytic RISC
  miR-27b Endonucleolytic RISC = complex of TNRC6 (GW182), MOV10, miR-27b Endonucleolytic Minimal RISC
  TNRC6 (GW182) = any of TNRC6A, TNRC6B, TNRC6C
  miR-27b Endonucleolytic Minimal RISC = complex of miR-27b (MIR27B), AGO2
  miR-27b Nonendonucleolytic RISC = complex of TNRC6 (GW182), MOV10, miR-27b Nonendonucleolytic Minimal RISC
  miR-27b Nonendonucleolytic Minimal RISC = complex of miR-27b (MIR27B), Nonendonucleolytic Argonaute
  Nonendonucleolytic Argonaute = any of AGO1, AGO3, AGO4
  miR-27b:TGFBR3 mRNA = complex of TGFBR3 mRNA, miR-27b RISC
Evidence (PubMed): 30729664

Reaction 6: MIR-Let7-a1 microRNA binds 3'UTR of TGFBR3 mRNA
Studies by Wang et al.,2019  suggest that TGFBR3 is a target gene of microRNA let‐7a. microRNA let‐7a has also been shown to regulate cardiomyocyte apoptosis by down-regulating TGFBR3 expression (Chen et al, 2019.)
Inputs: TGFBR3 mRNA [nucleoplasm] + miR-Let7-a1 RISC [cytosol]
Outputs: miR-Let7-a1 RISC:TGFBR3 mRNA [cytosol]
Where:
  miR-Let7-a1 RISC = any of miR-Let7-a1 Endonucleolytic RISC, miR-Let7-a1 Nonendonucleolytic RISC
  miR-Let7-a1 Endonucleolytic RISC = complex of TNRC6 (GW182), miR-Let7-a1 Endonucleolytic Minimal RISC, MOV10
  miR-Let7-a1 Endonucleolytic Minimal RISC = complex of AGO2, miR-Let7-a1 (MIRLET7A1)
  miR-Let7-a1 Nonendonucleolytic RISC = complex of TNRC6 (GW182), MOV10, miR-Let7-a1 Nonendonucleolytic Minimal RISC
  miR-Let7-a1 Nonendonucleolytic Minimal RISC = complex of Nonendonucleolytic Argonaute, miR-Let7-a1 (MIRLET7A1)
  miR-Let7-a1 RISC:TGFBR3 mRNA = complex of TGFBR3 mRNA, miR-Let7-a1 RISC
Evidence (PubMed): 31401194, 30467960

Reaction 7: TGFBR3 translation
Micro RNA let‑7a (Wang et al, 2019), miR‑23b‑3p and miR‑27b‑3p (Yang et al., 2019) suppresses the translation of TGFBR3 and reduce its expression. This has been confirmed using Microarray and gene expression analysis, Fluorescence immunohistochemistry (FIHC) assay, Quantitative mRNA and miRNA measurements assays in human prostate cancer cells lines having bone metastatic capabilities, C42B and PC3‑2M, and Human atrial fibroblasts (HAFs).
Inputs: TGFBR3 mRNA [nucleoplasm]
Outputs: TGFBR3 [cytosol]
Inhibited by: miR-23b RISC:TGFBR3 mRNA [cytosol] (active unit: miR-23b RISC) | miR-27b:TGFBR3 mRNA [cytosol] (active unit: miR-27b RISC) | miR-Let7-a1 RISC:TGFBR3 mRNA [cytosol] (active unit: miR-Let7-a1 RISC)
Where:
  miR-23b RISC:TGFBR3 mRNA = complex of TGFBR3 mRNA, miR-23b RISC
  miR-23b RISC = any of miR-23b Endonucleolytic RISC, miR-23b Nonendonucleolytic RISC
  miR-23b Endonucleolytic RISC = complex of TNRC6 (GW182), miR-23b Endonucleolytic Minimal RISC, MOV10
  miR-23b Endonucleolytic Minimal RISC = complex of miR-23b (MIR23B), AGO2
  miR-23b Nonendonucleolytic RISC = complex of TNRC6 (GW182), Argonaute1/3/4: miR-23b, MOV10
  Argonaute1/3/4: miR-23b = complex of miR-23b (MIR23B), Nonendonucleolytic Argonaute
Evidence (PubMed): 30729664, 30467960
Leads on, in another pathway, to: TGFBR3 translocation to plasma membrane (in TGFBR3 PTM regulation)

Reaction 8: MIR23B microRNA binds 3'UTR of TGFBR3 mRNA
miR‐23b‐3p reduced the luciferase activity by binding to the site of 285‐292 of TGFBR3 3ʹ‐UTR. This suggests that TGFBR3 is a target gene of miR‐23b‐3p (Yang et al, 2019)
Inputs: TGFBR3 mRNA [nucleoplasm] + miR-23b RISC [cytosol]
Outputs: miR-23b RISC:TGFBR3 mRNA [cytosol]
Evidence (PubMed): 30729664

Genes (28): AGO1, AGO2, AGO3, AGO4, EP300, HELLS, KLF16, MIR23B, MIR27B, MIRLET7A1, MOV10, MYCN, MYF5, MYF6, MYOD1, MYOG, RARA, RXRA, SMAD3, SMAD4, SP1, TCF12, TCF3, TCF4, TGFBR3, TNRC6A, TNRC6B, TNRC6C